# LiuR regulon

Organism: Oceanospirillum sp. MED92
Source: RegPrecise 3
Regulator type: Transcription factor
Regulation mode: repressor
Size: 10 genes in 3 operons
Method: comparative genomics reconstruction; positions are relative to the first gene's start codon

Regulated operons:
- ivdA. Site: GTTGACGTTTACGTCAAC at -46 (score 5.7). Genes: ivdA (MED92_06108): 3-ketoacyl-CoA thiolase [isoleucine degradation] (EC 2.3.1.16).
- aacS. Site: GTTTCCGTTTACGTAAAC at -108 (score 5.7). Genes: aacS (MED92_12069): Acetoacetyl-CoA synthetase (EC 6.2.1.16).
- liuR-liuA-liuB-liuC-liuD-liuE-ahpD-acs. Sites: ATTGATCTTTACGTAAAC at -65 (score 4.6); CTTTACGTAAACGTCAAC at -59 (score 6). Genes: liuR (MED92_06078): Predicted transcriptional regulator LiuR of leucine degradation pathway, MerR family; liuA (MED92_06073): Isovaleryl-CoA dehydrogenase (EC 1.3.99.10); Acyl-CoA dehydrogenase, short-chain specific (EC 1.3.99.2); liuB (MED92_06068): Methylcrotonyl-CoA carboxylase carboxyl transferase subunit (EC 6.4.1.4); liuC (MED92_06063): Methylglutaconyl-CoA hydratase (EC 4.2.1.18); liuD (MED92_06058): Methylcrotonyl-CoA carboxylase biotin-containing subunit (EC 6.4.1.4); liuE (MED92_06053): Hydroxymethylglutaryl-CoA lyase (EC 4.1.3.4); ahpD (MED92_06048): alkylhydroperoxidase AhpD family core domain protein; acs (MED92_06043): acyl-CoA synthase.

Biological process: Branched-chain amino acid degradation
Regulator family: MerR
Regulator locus tag: MED92_06078
Regulog: LiuR - Oceanospirillales/Alteromonadales
